TRPC1 (transient receptor potential cation channel, subfamily C, member 1)
Signalling relations curated in SPIKE. Organism: Homo sapiens.

Interacts with: MX1 (Y2H) [PMID 15757897, 17145710]; GRB2 [PMID 17474147]